A KEGG BRITE hierarchy (part 34 of 34)

## 6. Ligase reactions
    6.3.1.13
      R09591 1-O-(2-Amino-2-deoxy-alpha-D-glucopyranosyl)-1D-myo-inositol + L-Cysteine + ATP  1-O-[2-(L-Cysteinamido)-2-deoxy-alpha-D-glucopyranosyl]-1D-myo-inositol + AMP + Diphosphate
    6.3.1.14
      R03613 ATP + Peptide diphthine + Ammonia + H+  AMP + Diphosphate + Peptide diphthamide
    6.3.1.15
      R10453 ATP + 3-Dimethylallyl-4-hydroxybenzoate + 3-Amino-4,7-dihydroxycoumarin  AMP + Diphosphate + 8-Demethylnovobiocic acid
    6.3.1.17
      R10677 ATP + Citrate + L-Glutamate  ADP + Orthophosphate + beta-Citryl-L-glutamate
    6.3.1.18
      R10772 ATP + L-Glutamate + Aniline  ADP + Orthophosphate + N5-Phenyl-L-glutamine
    6.3.1.19
      R11207 ATP + Prokaryotic ubiquitin-like protein + Protein lysine  ADP + Orthophosphate + Pupylated protein
    6.3.1.20
      R07770 ATP + (R)-Lipoate  Diphosphate + Lipoyl-AMP
      R07771 Lipoyl-AMP + [Lipoyl-carrier protein]-L-lysine  Protein N6-(lipoyl)lysine + AMP
      R11143 ATP + (R)-Lipoate + [Lipoyl-carrier protein]-L-lysine  Protein N6-(lipoyl)lysine + AMP + Diphosphate
      R12429 ATP + Octanoic acid + Lipoyl-carrier protein E2  [Lipoyl-carrier protein E2]-N6-octanoyl-L-lysine + AMP + Diphosphate
      R12433 ATP + (R)-Lipoate + Glycine cleavage system H  Lipoylprotein + AMP + Diphosphate
      R12449 ATP + (R)-Lipoate + Lipoyl-carrier protein E2  Enzyme N6-(lipoyl)lysine + AMP + Diphosphate
    6.3.1.21
      R06974 Formate + ATP + 5'-Phosphoribosylglycinamide  ADP + Orthophosphate + 5'-Phosphoribosyl-N-formylglycinamide
  6.3.2 Acid-D-amino-acid ligases (peptide synthases)
    6.3.2.1
      R02473 ATP + (R)-Pantoate + beta-Alanine  AMP + Diphosphate + Pantothenate
    6.3.2.2
      R00894 ATP + L-Glutamate + L-Cysteine  ADP + Orthophosphate + gamma-L-Glutamyl-L-cysteine
      R10993 ATP + L-Glutamate + (S)-2-Aminobutanoate  ADP + Orthophosphate + gamma-L-Glutamyl-L-2-aminobutyrate
    6.3.2.3
      R00497 ATP + gamma-L-Glutamyl-L-cysteine + Glycine  ADP + Orthophosphate + Glutathione
      R10994 ATP + gamma-L-Glutamyl-L-2-aminobutyrate + Glycine  ADP + Orthophosphate + Ophthalmate
    6.3.2.4
      R01150 ATP + 2 D-Alanine  ADP + Orthophosphate + D-Alanyl-D-alanine
    6.3.2.5
      R04231 CTP + D-4'-Phosphopantothenate + L-Cysteine  CMP + Diphosphate + (R)-4'-Phosphopantothenoyl-L-cysteine
    6.3.2.6
      R04591 ATP + 1-(5-Phospho-D-ribosyl)-5-amino-4-imidazolecarboxylate + L-Aspartate  ADP + Orthophosphate + 1-(5'-Phosphoribosyl)-5-amino-4-(N-succinocarboxamide)-imidazole
    6.3.2.7
      R02786 ATP + UDP-N-acetylmuramoyl-L-alanyl-D-glutamate + L-Lysine  ADP + Orthophosphate + UDP-N-acetylmuramoyl-L-alanyl-gamma-D-glutamyl-L-lysine
    6.3.2.8
      R03193 ATP + UDP-N-acetylmuramate + L-Alanine  ADP + Orthophosphate + UDP-N-acetylmuramoyl-L-alanine
    6.3.2.9
      R02783 ATP + UDP-N-acetylmuramoyl-L-alanine + D-Glutamate  ADP + Orthophosphate + UDP-N-acetylmuramoyl-L-alanyl-D-glutamate
    6.3.2.10
      R04573 ATP + UDP-N-acetylmuramoyl-L-alanyl-gamma-D-glutamyl-L-lysine + D-Alanyl-D-alanine  ADP + Orthophosphate + UDPMurNAc(oyl-L-Ala-D-gamma-Glu-L-Lys-D-Ala-D-Ala)
      R04617 ATP + UDP-N-acetylmuramoyl-L-alanyl-gamma-D-glutamyl-meso-2,6-diaminopimelate + D-Alanyl-D-alanine  ADP + Orthophosphate + UDP-N-acetylmuramoyl-L-alanyl-D-glutamyl-6-carboxy-L-lysyl-D-alanyl-D-alanine
    6.3.2.11
      R01164 ATP + L-Histidine + beta-Alanine  ADP + Orthophosphate + Carnosine
      R00910 ATP + L-Lysine + beta-Alanine  ADP + Orthophosphate + beta-Alanyl-L-lysine
      R00912 ATP + L-Arginine + beta-Alanine  ADP + Orthophosphate + beta-Alanyl-L-arginine
      R01991 ATP + L-Histidine + 4-Aminobutanoate  ADP + Orthophosphate + Homocarnosine
      R03286 ATP + N(pi)-Methyl-L-histidine + beta-Alanine  ADP + Orthophosphate + beta-Alanyl-N(pi)-methyl-L-histidine
    6.3.2.12
      R02237 ATP + Dihydropteroate + L-Glutamate  ADP + Orthophosphate + Dihydrofolate
      R01654 ATP + 10-Formyltetrahydrofolate + L-Glutamate  ADP + Orthophosphate + (6R)-10-Formyltetrahydropteroyldiglutamate
    6.3.2.13
      R02788 ATP + UDP-N-acetylmuramoyl-L-alanyl-D-glutamate + meso-2,6-Diaminoheptanedioate  ADP + Orthophosphate + UDP-N-acetylmuramoyl-L-alanyl-gamma-D-glutamyl-meso-2,6-diaminopimelate
    6.3.2.14
      R07644 6 ATP + 3 2,3-Dihydroxybenzoate + 3 L-Serine  Enterochelin + 6 AMP + 6 Diphosphate
    6.3.2.16
      R04369 ATP + D-Alanine + Alanyl-poly(glycerolphosphate)  ADP + Orthophosphate + D-Alanyl-alanyl-poly(glycerolphosphate)
    6.3.2.17
      R04241 ATP + THF-polyglutamate(n) + L-Glutamate  ADP + Orthophosphate + THF-polyglutamate(n+1)
      R00942 ATP + Tetrahydrofolate + L-Glutamate  ADP + Orthophosphate + THF-L-glutamate
      R01654 ATP + 10-Formyltetrahydrofolate + L-Glutamate  ADP + Orthophosphate + (6R)-10-Formyltetrahydropteroyldiglutamate
      R02237 ATP + Dihydropteroate + L-Glutamate  ADP + Orthophosphate + Dihydrofolate
      R05197 n-1 ATP + (6R)-10-Formyltetrahydropteroyldiglutamate + n-1 L-Glutamate  n-1 ADP + n-1 Orthophosphate + 10-Formyltetrahydrofolylpolyglutamate
    6.3.2.18
      R07643 ATP + L-Glutamate + Histamine  Products of ATP breakdown + N(alpha)-gamma-L-Glutamylhistamine
    6.3.2.20
      R03095 ATP + Indole-3-acetate + L-Lysine  ADP + Orthophosphate + N(6)-[(Indol-3-yl)acetyl]-L-lysine
    6.3.2.23
      R02741 ATP + gamma-L-Glutamyl-L-cysteine + beta-Alanine  ADP + Orthophosphate + gamma-L-Glutamyl-L-cysteinyl-beta-alanine
    6.3.2.24
      R00735 ATP + L-Tyrosine + L-Arginine  AMP + Diphosphate + Kyotorphin
    6.3.2.25
      R04730 ATP + Detyrosinated alpha-tubulin + L-Tyrosine  alpha-Tubulin + ADP + Orthophosphate
    6.3.2.26
      R04870 L-2-Aminoadipate + L-Valine + L-Cysteine + 3 ATP + H2O  delta-(L-2-Aminoadipyl)-L-cysteinyl-D-valine + 3 AMP + 3 Diphosphate
    6.3.2.29
      R09592 ATP + [L-Asp(4-L-Arg)]n + L-Aspartate  ADP + Orthophosphate + [L-Asp(4-L-Arg)]n-L-Asp
    6.3.2.30
      R09593 ATP + [L-Asp(4-L-Arg)]n-L-Asp + L-Arginine  ADP + Orthophosphate + [L-Asp(4-L-Arg)]n+1
    6.3.2.31
      R09399 Coenzyme F420-0 + GTP + L-Glutamate  Coenzyme F420-1 + GDP + Orthophosphate
    6.3.2.32
      R09401 ATP + Coenzyme F420 + L-Glutamate  ADP + Coenzyme F420-3 + Orthophosphate
    6.3.2.33
      R09594 ATP + 5,6,7,8-Tetrahydromethanopterin + L-Glutamate  ADP + Orthophosphate + Tetrahydrosarcinapterin
    6.3.2.34
      R09400 Coenzyme F420-1 + GTP + L-Glutamate  Coenzyme F420 + GDP + Orthophosphate
    6.3.2.35
      R09595 D-Alanine + D-Serine + ATP  D-Alanyl-D-serine + ADP + Orthophosphate
    6.3.2.36
      R09379 ATP + (R)-4-Phosphopantoate + beta-Alanine  AMP + Diphosphate + D-4'-Phosphopantothenate
    6.3.2.37
      R09596 ATP + UDP-N-acetylmuramoyl-L-alanyl-D-glutamate + D-Lysine  ADP + Orthophosphate + N6-(UDP-N-acetyl-alpha-D-muramoyl-L-alanyl-gamma-D-glutamyl)-D-lysine
    6.3.2.38
      R10090 Citrate + N6-Acetyl-N6-hydroxy-L-lysine + ATP  N2-Citryl-N6-acetyl-N6-hydroxy-L-lysine + AMP + Diphosphate
    6.3.2.39
      R10091 N2-Citryl-N6-acetyl-N6-hydroxy-L-lysine + N6-Acetyl-N6-hydroxy-L-lysine + ATP  Aerobactin + AMP + Diphosphate
    6.3.2.40
      R10495 2 ATP + S-Adenosyl-L-methionine + Anthranilate + L-Phenylalanine  Cyclopeptine + 2 AMP + 2 Diphosphate + S-Adenosyl-L-homocysteine
    6.3.2.41
      R10678 ATP + N-Acetyl-L-aspartate + L-Glutamate  ADP + Orthophosphate + N-Acetylaspartylglutamate
    6.3.2.42
      R10679 2 ATP + N-Acetyl-L-aspartate + 2 L-Glutamate  2 ADP + 2 Orthophosphate + N-Acetylaspartylglutamylglutamate
      R10678 ATP + N-Acetyl-L-aspartate + L-Glutamate  ADP + Orthophosphate + N-Acetylaspartylglutamate
      R10693 ATP + N-Acetylaspartylglutamate + L-Glutamate  ADP + Orthophosphate + N-Acetylaspartylglutamylglutamate
    6.3.2.43
      R09775 L-2-Aminoadipate + alpha-Aminoadipate carrier protein LysW + ATP  LysW-gamma-L-alpha-aminoadipate + ADP + Orthophosphate
    6.3.2.44
      R10821 ATP + (R)-Pantoate + beta-Alanine  ADP + Orthophosphate + Pantothenate
    6.3.2.45
      R10901 ATP + UDP-N-acetylmuramate + L-Alanyl-gamma-D-glutamyl-meso-2,6-diaminoheptanedioate  ADP + Orthophosphate + UDP-N-acetylmuramoyl-L-alanyl-gamma-D-glutamyl-meso-2,6-diaminopimelate
    6.3.2.46
      R10940 ATP + Fumarate + L-2,3-Diaminopropanoate  AMP + Diphosphate + N3-Fumaroyl-L-2,3-diaminopropanoate
    6.3.2.47
      R10941 ATP + N(beta)-Epoxysuccinamoyl-DAP + L-Valine  ADP + Orthophosphate + N(beta)-Epoxysuccinamoyl-DAP-Val
      R10942 ATP + 3-{[(2E)-4-Amino-4-oxobut-2-enoyl]amino}-L-alanine + L-Valine  ADP + Orthophosphate + Dapdiamide A
      R10943 ATP + 3-{[(2E)-4-Amino-4-oxobut-2-enoyl]amino}-L-alanine + L-Isoleucine  ADP + Orthophosphate + Dapdiamide B
      R10944 ATP + 3-{[(2E)-4-Amino-4-oxobut-2-enoyl]amino}-L-alanine + L-Leucine  ADP + Orthophosphate + Dapdiamide C
    6.3.2.48
      R11085 ATP + L-Arginine + L-Amino acid  ADP + Orthophosphate + L-Arginyl-L-amino acid
    6.3.2.49
      R11064 L-Anticapsin + L-Alanine + ATP  Bacilysin + Orthophosphate + ADP
    6.3.2.50
      R11723 ATP + L-Isoleucine + Acetoacetyl-CoA  AMP + Diphosphate + Tenuazonic acid + CoA
    6.3.2.51
      R04230 ATP + D-4'-Phosphopantothenate + L-Cysteine  AMP + Diphosphate + (R)-4'-Phosphopantothenoyl-L-cysteine
    6.3.2.52
      R11950 ATP + (-)-Jasmonic acid + L-Amino acid  AMP + Diphosphate + Jasmonoyl-L-amino acid
    6.3.2.53
      R12272 ATP + UDP-N-acetylmuramoyl-L-alanine + L-Glutamate  ADP + Orthophosphate + UDP-N-acetyl-alpha-D-muramoyl-L-alanyl-L-glutamate
    6.3.2.54
      R12308 ATP + L-2,3-Diaminopropanoate + Citrate  AMP + Diphosphate + 2-[(L-Alanin-3-ylcarbamoyl)methyl]-2-hydroxybutanedioate
    6.3.2.55
      R12311 ATP + 2-[(2-Aminoethylcarbamoyl)methyl]-2-hydroxybutanedioate + L-2,3-Diaminopropanoate  AMP + Diphosphate + 2-[(L-Alanin-3-ylcarbamoyl)methyl]-3-(2-aminoethylcarbamoyl)-2-hydroxypropanoate
    6.3.2.56
      R12312 ATP + 2-[(L-Alanin-3-ylcarbamoyl)methyl]-3-(2-aminoethylcarbamoyl)-2-hydroxypropanoate + 2-Oxoglutarate  AMP + Diphosphate + Staphyloferrin B
    6.3.2.57
      R12354 N5-Citryl-D-ornithine + Citrate + ATP  Staphyloferrin A + AMP + Diphosphate
    6.3.2.58
      R12353 D-Ornithine + Citrate + ATP  N5-Citryl-D-ornithine + AMP + Diphosphate
    6.3.2.59
      R10011 L-Lysine + (2R,3R)-3-Methylornithine + ATP  (2R,3R)-3-Methylornithinyl-N6-lysine + Products of ATP breakdown
    6.3.2.60
      R10929 L-Glutamate + alpha-Aminoadipate carrier protein LysW + ATP  LysW-L-glutamate + ADP + Orthophosphate
    6.3.2.63
      R13315 ATP + 2 N1-Hydroxy-N1-succinylputrescine  AMP + Diphosphate + Pre-putrebactin
      R13316 ATP + Pre-putrebactin  AMP + Diphosphate + Putrebactin
      R13317 2 ATP + 2 N1-Hydroxy-N1-succinylputrescine  2 AMP + 2 Diphosphate + Putrebactin
    6.3.2.64
      R13318 ATP + 2 N1-Hydroxy-N1-succinylcadaverine  AMP + Diphosphate + Bisucaberin B
      R13319 ATP + Bisucaberin B  AMP + Diphosphate + Bisucaberin
      R13320 2 ATP + 2 N1-Hydroxy-N1-succinylcadaverine  2 AMP + 2 Diphosphate + Bisucaberin
    6.3.2.65
      R13401 ATP + UDP-2-acetamido-4-amino-2,4,6-trideoxy-D-galactose + 2-Oxoglutarate  ADP + Orthophosphate + UDP-yelosamine
    6.3.2.-
      R04906 5-Hydroxyindoleacetate  5-Hydroxyindoleacetylglycine
      R10892 ATP + Tabtoxinine-beta-lactam + L-Threonine  ADP + Orthophosphate + Tabtoxin
      R12410 L-Propargylglycine + L-Glutamate  gamma-L-Glutamyl-L-propargylglycine
      R12413 L-Tryptophan + L-Phenylalanine  Cyclo(L-Trp-L-Phe)
      R12417 Anthranilate + L-Tryptophan + L-Alanine + 3 ATP  Fumiquinazoline F + 3 AMP + 3 Diphosphate + H2O
      R12419 Fumiquinazoline F-indoline-2',3'-diol + L-Alanine + ATP  Fumiquinazoline A + AMP + Diphosphate + H2O
      R12436 L-Tryptophan + L-Histidine  Histidyltryptophyldiketopiperazine
      R12596 Spermidine + Citrate + ATP  N-Citryl-spermidine + AMP + Diphosphate
      R12598 N-Citryl-spermidine + Spermidine + ATP  N8,N'8-Citryl-bis(spermidine) + AMP + Diphosphate
      R12599 N1-(3,4-Dihydroxybenzoyl)-N8-citryl spermidine + Spermidine + ATP  N1-(3,4-Dihydroxybenzoyl)-N8,N'8-citryl-bis(spermidine) + AMP + Diphosphate
      R13576 Citrate + L-Serine + ATP  O-Citrylserine + Diphosphate + AMP
      R13578 N-Citryl-ethanolamine + ATP + L-2,4-Diaminobutanoate  Diaminobutyryl-citryl-ethanolamine + Diphosphate + AMP
      R13579 Diaminobutyryl-citryl-ethanolamine + 2-Oxoglutarate + ATP  alpha-Ketoglutaryl-diaminobutyryl-citryl-ethanolamine + Diphosphate + AMP
      R13580 alpha-Ketoglutaryl-diaminobutyryl-citryl-ethanolamine + 2-Oxoglutarate + ATP  Achromobactin + Diphosphate + AMP
      R13581 Diaminobutyryl-citryl-ethanolamine + 2-Oxoglutarate + ATP  Diaminobutyryl-citryl-ethanolamino-alpha-ketoglutarate + Diphosphate + AMP
      R13582 Diaminobutyryl-citryl-ethanolamino-alpha-ketoglutarate + 2-Oxoglutarate + ATP  Achromobactin + Diphosphate + AMP
      R13583 N-Citryl-ethanolamine + L-Alanine + ATP  Alanyl-O-citryl-aminoehanol + Orthophosphate + ADP
      R13584 Alanyl-O-citryl-aminoehanol + 2-Oxoglutarate + ATP  Vibrioferrin + Diphosphate + AMP
      R13585 L-Ornithine + Citrate + ATP  N-Citrylornithine + Diphosphate + AMP
      R13587 N-Citryputrescine + Citrate + ATP  Rhizoferrin + Diphosphate + AMP
      R13591 2 4-[[(3S)-4-Amino-3-hydroxybutyl]-hydroxyamino]-4-oxobutanoic acid + ATP  Pre-alcaligin + Diphosphate + AMP
      R13592 Pre-alcaligin + ATP  Alcaligin + Diphosphate + AMP
      R13595 N4-Acetyl-N4-hydroxy-1-aminopropane + Citrate + ATP  N1-Citryl-N4-acetyl-N4-hydroxy-1-aminopropane + Diphosphate + AMP
      R13596 N4-Acetyl-N4-hydroxy-1-aminopropane + N1-Citryl-N4-acetyl-N4-hydroxy-1-aminopropane + ATP  Schizokinen + Diphosphate + AMP
      R13601 3 N1-Hydroxy-N1-succinylcadaverine + ATP  Desferrioxamine G1 + Diphosphate + AMP + H2O
      R13603 N-Hydroxy-N-acetylcadaverine + 2 N1-Hydroxy-N1-succinylcadaverine + ATP  Deferoxamine + Diphosphate + AMP + H2O
  6.3.3 Cyclo-ligases
    6.3.3.1
      R04208 ATP + 2-(Formamido)-N1-(5'-phosphoribosyl)acetamidine  ADP + Orthophosphate + Aminoimidazole ribotide
    6.3.3.2
      R02301 ATP + Folinic acid + H+  ADP + Orthophosphate + 5,10-Methenyltetrahydrofolate
    6.3.3.3
      R03182 ATP + 7,8-Diaminononanoate + CO2  ADP + Orthophosphate + Dethiobiotin
      R12933 7,8-Diaminononanoate + CO2  8-Amino-7-(carboxyamino)nonanoate
      R12934 8-Amino-7-(carboxyamino)nonanoate + ATP  Dethiobiotin + ADP + Orthophosphate
    6.3.3.4
      R05467 L-N2-(2-Carboxyethyl)arginine + ATP  Deoxyguanidinoproclavaminic acid + AMP + Diphosphate
    6.3.3.5
      R10470 O-Ureido-D-serine + ATP + H2O  Cycloserine + CO2 + Ammonia + ADP + Orthophosphate
    6.3.3.6
      R10556 ATP + (2S,5S)-trans-Carboxymethylproline  AMP + Diphosphate + (3S,5S)-Carbapenam-3-carboxylic acid
    6.3.3.7
      R11628 ATP + Nickel-sirohydrochlorin a,c-diamide + 3 Reduced acceptor + H2O  ADP + Orthophosphate + 15,17(3)-Seco-F430-17(3)-acid + 3 Acceptor
  6.3.4 Other carbon-nitrogen ligases
    6.3.4.2
      R00256 L-Glutamine + H2O  L-Glutamate + Ammonia
      R00571 ATP + UTP + Ammonia  ADP + Orthophosphate + CTP
      R00573 ATP + UTP + L-Glutamine + H2O  ADP + Orthophosphate + CTP + L-Glutamate
    6.3.4.3
      R00943 Tetrahydrofolate + Formate + ATP  ADP + Orthophosphate + 10-Formyltetrahydrofolate
    6.3.4.4
      R01135 GTP + IMP + L-Aspartate  GDP + Orthophosphate + N6-(1,2-Dicarboxyethyl)-AMP
    6.3.4.5
      R01954 ATP + L-Citrulline + L-Aspartate  AMP + Diphosphate + N-(L-Arginino)succinate
    6.3.4.6
      R00774 ATP + Urea + HCO3-  ADP + Orthophosphate + Urea-1-carboxylate
    6.3.4.7
      R01053 ATP + D-Ribose 5-phosphate + Ammonia  ADP + Orthophosphate + 5-Phosphoribosylamine
    6.3.4.8
      R04068 ATP + Imidazole-4-acetate + 5-Phospho-alpha-D-ribose 1-diphosphate + H2O  ADP + Orthophosphate + 1-(5-Phosphoribosyl)imidazole-4-acetate + Diphosphate
    6.3.4.9
      R04563 ATP + Biotin + Apo-[methylmalonyl-CoA:pyruvate carboxytransferase]  AMP + Diphosphate + [Methylmalonyl-CoA:pyruvate carboxytransferase]
      R01074 ATP + Biotin  Diphosphate + Biotinyl-5'-AMP
      R05145 Biotinyl-5'-AMP + Apo-[carboxylase]  AMP + Holo-[carboxylase]
    6.3.4.10
      R04582 ATP + Biotin + Apo-[propionyl-CoA:carbon-dioxide ligase (ADP-forming)]  AMP + Diphosphate + [Propionyl-CoA:carbon-dioxide ligase (ADP-forming)]
      R01074 ATP + Biotin  Diphosphate + Biotinyl-5'-AMP
      R05145 Biotinyl-5'-AMP + Apo-[carboxylase]  AMP + Holo-[carboxylase]
    6.3.4.11
      R04604 ATP + Biotin + Apo-[3-methylcrotonoyl-CoA:carbon-dioxide ligase (ADP-forming)]  AMP + Diphosphate + [3-Methylcrotonoyl-CoA:carbon-dioxide ligase (ADP-forming)]
      R01074 ATP + Biotin  Diphosphate + Biotinyl-5'-AMP
      R05145 Biotinyl-5'-AMP + Apo-[carboxylase]  AMP + Holo-[carboxylase]
    6.3.4.12
      R01585 ATP + L-Glutamate + Methylamine  ADP + Orthophosphate + N5-Methyl-L-glutamine
    6.3.4.13
      R04144 ATP + 5-Phosphoribosylamine + Glycine  ADP + Orthophosphate + 5'-Phosphoribosylglycinamide
    6.3.4.14
      R04385 ATP + Holo-[carboxylase] + HCO3-  ADP + Orthophosphate + Carboxybiotin-carboxyl-carrier protein
    6.3.4.15
      R04562 ATP + Biotin + Apo-[acetyl-CoA:carbon-dioxide ligase (ADP-forming)]  AMP + Diphosphate + [Acetyl-CoA:carbon-dioxide ligase (ADP-forming)]
      R01074 ATP + Biotin  Diphosphate + Biotinyl-5'-AMP
      R05145 Biotinyl-5'-AMP + Apo-[carboxylase]  AMP + Holo-[carboxylase]
    6.3.4.16
      R00149 2 ATP + Ammonia + CO2 + H2O  2 ADP + Orthophosphate + Carbamoyl phosphate
    6.3.4.17
      R02238 ATP + Formate + Dihydrofolate  ADP + Orthophosphate + 10-Formyldihydrofolate
    6.3.4.18
      R07404 ATP + Aminoimidazole ribotide + HCO3-  ADP + Orthophosphate + 5-Carboxyamino-1-(5-phospho-D-ribosyl)imidazole
    6.3.4.19
      R09597 [tRNA(Ile2)]-cytidine34 + L-Lysine + ATP  [tRNA(Ile2)]-lysidine34 + AMP + Diphosphate + H2O
    6.3.4.20
      R09978 2 ATP + Ammonia + 7-Carboxy-7-carbaguanine  2 AMP + 2 Diphosphate + 7-Cyano-7-carbaguanine
    6.3.4.21
      R01724 Nicotinate D-ribonucleotide + Diphosphate + ADP + Orthophosphate  Nicotinate + 5-Phospho-alpha-D-ribose 1-diphosphate + ATP + H2O + H+
    6.3.4.22
      R10496 ATP + Agmatine + [tRNA(Ile2)]-cytidine34 + H2O  [tRNA(Ile2)]-2-agmatinylcytidine34 + AMP + 2 Orthophosphate
    6.3.4.23
      R06975 Formate + ATP + 1-(5'-Phosphoribosyl)-5-amino-4-imidazolecarboxamide  ADP + Orthophosphate + 1-(5'-Phosphoribosyl)-5-formamido-4-imidazolecarboxamide
    6.3.4.24
      R10902 ATP + Tyramine + L-Glutamate  ADP + Orthophosphate + gamma-Glutamyltyramine
    6.3.4.25
      R12786 ATP + dGMP + L-Aspartate  ADP + Orthophosphate + N6-Succino-2-amino-2'-deoxyadenylate
    6.3.4.26
      R13626 ATP + Guanidine + HCO3-  ADP + Orthophosphate + Carboxyguanidine
  6.3.5 Carbon-nitrogen ligases with glutamine as amido-N-donor
    6.3.5.1
      R00257 ATP + Deamino-NAD+ + L-Glutamine + H2O  AMP + Diphosphate + NAD+ + L-Glutamate
      R00189 ATP + Deamino-NAD+ + Ammonia  AMP + Diphosphate + NAD+
    6.3.5.2
      R00256 L-Glutamine + H2O  L-Glutamate + Ammonia
      R01230 ATP + Xanthosine 5'-phosphate + Ammonia  AMP + Diphosphate + GMP
      R01231 ATP + Xanthosine 5'-phosphate + L-Glutamine + H2O  AMP + Diphosphate + GMP + L-Glutamate
      R08244 6-Thioxanthine 5'-monophosphate + ATP + L-Glutamine + H2O  6-Thioguanosine monophosphate + AMP + Diphosphate + L-Glutamate
    6.3.5.3
      R04463 ATP + 5'-Phosphoribosyl-N-formylglycinamide + L-Glutamine + H2O  ADP + Orthophosphate + 2-(Formamido)-N1-(5'-phosphoribosyl)acetamidine + L-Glutamate
    6.3.5.4
      R00256 L-Glutamine + H2O  L-Glutamate + Ammonia
      R00483 ATP + L-Aspartate + Ammonia  AMP + Diphosphate + L-Asparagine
      R00578 ATP + L-Aspartate + L-Glutamine + H2O  AMP + Diphosphate + L-Asparagine + L-Glutamate
    6.3.5.5
      R00256 L-Glutamine + H2O  L-Glutamate + Ammonia
      R00575 2 ATP + L-Glutamine + HCO3- + H2O  2 ADP + Orthophosphate + L-Glutamate + Carbamoyl phosphate
      R01395 ATP + Carbamate  ADP + Carbamoyl phosphate
      R10948 ATP + HCO3-  ADP + Carboxyphosphate
      R10949 Ammonia + Carboxyphosphate  Carbamate + Orthophosphate
      R07641 2 ATP + HCO3- + Ammonia  2 ADP + Orthophosphate + Carbamoyl phosphate
    6.3.5.6
      R04212 L-Asparaginyl-tRNA(Asn) + L-Glutamate + Orthophosphate + ADP  L-Aspartyl-tRNA(Asn) + L-Glutamine + ATP + H2O
    6.3.5.7
      R03905 Glutaminyl-tRNA + L-Glutamate + Orthophosphate + ADP  L-Glutamyl-tRNA(Gln) + L-Glutamine + ATP + H2O
    6.3.5.9
      R05224 Hydrogenobyrinate + 2 L-Glutamine + 2 ATP + 2 H2O  Hydrogenobyrinate a,c diamide + 2 Orthophosphate + 2 L-Glutamate + 2 ADP
    6.3.5.10
      R05225 Adenosyl cobyrinate a,c diamide + 4 L-Glutamine + 4 ATP + 4 H2O  Adenosyl cobyrinate hexaamide + 4 L-Glutamate + 4 Orthophosphate + 4 ADP
    6.3.5.11
      R05815 Cobyrinate + 2 L-Glutamine + 2 ATP + 2 H2O  Cob(II)yrinate a,c diamide + 2 L-Glutamate + 2 ADP + 2 Orthophosphate
      R09598 Cobyrinate + L-Glutamine + ATP + H2O  Cobyrinate c-monamide + L-Glutamate + ADP + Orthophosphate
      R09599 Cobyrinate c-monamide + L-Glutamine + ATP + H2O  Cob(II)yrinate a,c diamide + L-Glutamate + ADP + Orthophosphate
    6.3.5.12
      R11627 Nickel-sirohydrochlorin + 2 ATP + 2 L-Glutamine + 2 H2O  Nickel-sirohydrochlorin a,c-diamide + 2 ADP + 2 L-Glutamate + 2 Orthophosphate
    6.3.5.13
      R00256 L-Glutamine + H2O  L-Glutamate + Ammonia
      R05030 ATP + Undecaprenyl-diphospho-N-acetylmuramoyl-(N-acetylglucosamine)-L-alanyl-gamma-D-glutamyl-L-lysyl-D-alanyl-D-alanine + Ammonia  ADP + Orthophosphate + Undecaprenyl-diphospho-N-acetylmuramoyl-(N-acetylglucosamine)-L-alanyl-D-isoglutaminyl-L-lysyl-D-alanyl-D-alanine
      R12330 ATP + Undecaprenyl-diphospho-N-acetylmuramoyl-(N-acetylglucosamine)-L-alanyl-gamma-D-glutamyl-L-lysyl-D-alanyl-D-alanine  ADP + beta-D-GlcNAc-(1->4)-Mur2Ac(oyl-L-Ala-gamma-D-O-P-Glu-L-Lys-D-Ala-D-Ala)-diphospho-ditrans,octacis-undecaprenol
      R12331 beta-D-GlcNAc-(1->4)-Mur2Ac(oyl-L-Ala-gamma-D-O-P-Glu-L-Lys-D-Ala-D-Ala)-diphospho-ditrans,octacis-undecaprenol + Ammonia  Undecaprenyl-diphospho-N-acetylmuramoyl-(N-acetylglucosamine)-L-alanyl-D-isoglutaminyl-L-lysyl-D-alanyl-D-alanine + Orthophosphate
    6.3.5.-
      R08855 Undecaprenyl-diphospho-N-acetylmuramoyl-(N-acetylglucosamine)-L-alanyl-gamma-D-glutamyl-L-lysyl-D-alanyl-D-alanine + L-Glutamine + ATP + H2O  Undecaprenyl-diphospho-N-acetylmuramoyl-(N-acetylglucosamine)-L-alanyl-D-isoglutaminyl-L-lysyl-D-alanyl-D-alanine + L-Glutamate + ADP + Orthophosphate
      R09195 ATP + Malonyl-CoA + L-Glutamine + H2O  AMP + Diphosphate + Malonamoyl-CoA + L-Glutamate
      R11515 ATP + Malonyl-[acyl-carrier protein] + L-Glutamine + H2O  AMP + Diphosphate + Malonamoyl-[acyl-carrier protein] + L-Glutamate
      R12352 N3-Fumaroyl-L-2,3-diaminopropanoate + L-Glutamine + ATP + H2O  3-{[(2E)-4-Amino-4-oxobut-2-enoyl]amino}-L-alanine + L-Glutamate + AMP + Diphosphate
      R12590 UDP-N-acetyl-D-galactosaminuronic acid + ATP + L-Glutamine + H2O  UDP-2-acetamido-2-deoxy-alpha-D-galacturonamide + AMP + L-Glutamate + Diphosphate
6.4 Forming carbon-carbon bonds
  6.4.1 Ligases that form carbon-carbon bonds (only sub-subclass identified to date)
    6.4.1.1
      R00344 ATP + Pyruvate + HCO3-  ADP + Orthophosphate + Oxaloacetate
    6.4.1.2
      R00742 ATP + Acetyl-CoA + HCO3-  ADP + Orthophosphate + Malonyl-CoA
    6.4.1.3
      R01859 ATP + Propanoyl-CoA + HCO3-  ADP + Orthophosphate + (S)-Methylmalonyl-CoA
      R08924 ATP + HCO3- + Butanoyl-CoA + H+  ADP + Orthophosphate + (2S)-Ethylmalonyl-CoA
    6.4.1.4
      R04138 ATP + 3-Methylcrotonyl-CoA + HCO3-  ADP + Orthophosphate + 3-Methylglutaconyl-CoA
    6.4.1.5
      R03494 ATP + Geranoyl-CoA + HCO3-  ADP + Orthophosphate + 3-(4-Methylpent-3-en-1-yl)pent-2-enedioyl-CoA
    6.4.1.6
      R05735 Acetone + HCO3- + 2 ATP + 3 H2O  Acetoacetate + 2 AMP + 4 Orthophosphate
    6.4.1.7
      R08201 ATP + 2-Oxoglutarate + HCO3-  ADP + Orthophosphate + Oxalosuccinate
    6.4.1.8
      R05453 2 ATP + Acetophenone + HCO3- + H2O + H+  2 ADP + 2 Orthophosphate + 3-Oxo-3-phenylpropanoate
    6.4.1.9
      R11629 15,17(3)-Seco-F430-17(3)-acid + ATP  Coenzyme F430 + ADP + Orthophosphate
    6.4.1.10
      R13505 2 ATP + 2 3-(4-Hydroxyphenyl)pyruvate  2 AMP + 2 Diphosphate + Atromentin
      R13506 ATP + 3-(4-Hydroxyphenyl)pyruvate + Peptidyl-carrier protein  AMP + Diphosphate + 3-(4-Hydroxyphenyl)pyruvoyl-[pcp]
      R13507 ATP + 3-(4-Hydroxyphenyl)pyruvate + 3-(4-Hydroxyphenyl)pyruvoyl-[pcp]  AMP + Diphosphate + Atromentin + Peptidyl-carrier protein
    6.4.1.11
      R13509 2 ATP + 2 Phenylpyruvate  2 AMP + 2 Diphosphate + Polyporic acid
      R13510 ATP + Phenylpyruvate + Peptidyl-carrier protein  AMP + Diphosphate + 3-Pheny-2-oxopropanoyl-[pcp]
      R13511 ATP + Phenylpyruvate + 3-Pheny-2-oxopropanoyl-[pcp]  AMP + Diphosphate + Polyporic acid + Peptidyl-carrier protein
    6.4.1.12
      R13526 2 ATP + 2 Indolepyruvate  2 AMP + 2 Diphosphate + Didemethylasterriquinone D
      R13527 ATP + Indolepyruvate + Peptidyl-carrier protein  ATP + Diphosphate + (Indol-3-yl)pyruvoyl-[peptidyl-carrier protein]
      R13528 ATP + Indolepyruvate + (Indol-3-yl)pyruvoyl-[peptidyl-carrier protein]  ATP + Diphosphate + Didemethylasterriquinone D + Peptidyl-carrier protein
    6.4.1.-
      R13256 ATP + Very-long-chain acyl-CoA + HCO3-  ADP + Orthophosphate + Very-long-chain alpha-carboxyacyl-CoA
6.5 Forming phosphoric-ester bonds
  6.5.1 Ligases that form phosphoric-ester bonds (only sub-subclass identified to date)
    6.5.1.1
      R00381 ATP + DNA(n) + 5'-Phospho-DNA(m)  AMP + Diphosphate + DNA(n+m)
    6.5.1.2
      R00382 NAD+ + DNA(n) + 5'-Phospho-DNA(m)  AMP + Nicotinamide D-ribonucleotide + DNA(n+m)
    6.5.1.3
      R07640 ATP + RNA(n) + RNA(m)  AMP + Diphosphate + RNA(n+m)
      R00436 ATP + RNA  AMP + Diphosphate + RNA(circular)
    6.5.1.4
      R04274 ATP + RNA 3'-terminal-phosphate  AMP + Diphosphate + RNA terminal-2',3'-cyclic-phosphate
    6.5.1.5
      R10537 GTP + RNA 3'-terminal-phosphate  GMP + Diphosphate + RNA terminal-2',3'-cyclic-phosphate
    6.5.1.6
      R00381 ATP + DNA(n) + 5'-Phospho-DNA(m)  AMP + Diphosphate + DNA(n+m)
      R00382 NAD+ + DNA(n) + 5'-Phospho-DNA(m)  AMP + Nicotinamide D-ribonucleotide + DNA(n+m)
    6.5.1.7
      R00381 ATP + DNA(n) + 5'-Phospho-DNA(m)  AMP + Diphosphate + DNA(n+m)
      R10822 ADP + DNA(n) + 5'-Phospho-DNA(m)  AMP + Orthophosphate + DNA(n+m)
      R10823 GTP + DNA(n) + 5'-Phospho-DNA(m)  GMP + Diphosphate + DNA(n+m)
    6.5.1.9
      R03298 2,3-Bisphospho-D-glycerate + ATP  Cyclic 2,3-bisphospho-D-glycerate + ADP + Orthophosphate
6.6 Forming nitrogen-metal bonds
  6.6.1 Forming coordination complexes
    6.6.1.1
      R03877 ATP + Protoporphyrin + Magnesium cation + H2O  ADP + Orthophosphate + Magnesium protoporphyrin + 2 H+
    6.6.1.2
      R05227 Hydrogenobyrinate a,c diamide + Cobalt ion + ATP + H2O  Cob(II)yrinate a,c diamide + Orthophosphate + ADP + H+
6.7 Forming nitrogen-nitrogen bonds
  6.7.1 Forming diazo bonds
    6.7.1.1
      R12943 ATP + 3-Amino-2-hydroxy-4-methoxybenzoate + Nitrite  AMP + Diphosphate + Cremeomycin + H2O
    6.7.1.2
      R13241 ATP + 3-Aminoavenalumate + Nitrite  AMP + Diphosphate + 3-Diazoavenalumate + H2O

## 7. Translocase reactions
7.1 Catalysing the translocation of protons
  7.1.1 Linked to oxidoreductase reactions
    7.1.1.1
      R13176 NADPH + NAD+ + H+  NADP+ + NADH + H+
    7.1.1.2
      R11945 Ubiquinone + NADH + H+ + 4 H+  Ubiquinol + NAD+ + 4 H+
    7.1.1.3
      R13247 2 Hydroquinone + Oxygen + 8 H+  2 Quinone + 2 H2O + 8 H+
      R11335 2 Ubiquinol + Oxygen + 8 H+  2 Ubiquinone + 2 H2O + 8 H+
    7.1.1.4
      R10444 2 Caldariellaquinol + Oxygen + n H+  2 Caldariellaquinone + 2 H2O + n H+
    7.1.1.5
      R09492 2 Menaquinol + Oxygen + n H+  2 Menaquinone + 2 H2O + n H+
    7.1.1.6
      R03817 Plastoquinol + 2 Oxidized plastocyanin + 2 H+  Plastoquinone + 2 Reduced plastocyanin + 4 H+
      R08409 Plastoquinol-9 + 2 Oxidized plastocyanin + 2 H+  Plastoquinone-9 + 2 Reduced plastocyanin + 4 H+
    7.1.1.7
      R11325 2 Ubiquinol + Oxygen + 4 H+  2 Ubiquinone + 2 H2O + 4 H+
      R11885 2 Ubiquinol  2 Ubiquinone + 4 H+ + 4 e-
      R11886 Oxygen + 4 H+ + 4 e-  2 H2O
    7.1.1.8
      R13224 Hydroquinone + 2 Ferricytochrome c  Quinone + 2 Ferrocytochrome c + 2 H+
      R02161 Ubiquinol + 2 Ferricytochrome c  Ubiquinone + 2 Ferrocytochrome c + 2 H+
    7.1.1.9
      R00081 Oxygen + 4 Ferrocytochrome c + 8 H+  4 Ferricytochrome c + 2 H2O + 4 H+
      R00082 Oxygen + 4 Ferrocytochrome c2  4 Ferricytochrome c2 + 2 H2O
  7.1.2 Linked to the hydrolysis of a nucleoside triphosphate
    7.1.2.2
      R00086 ATP + H2O  ADP + Orthophosphate
7.2 Catalysing the translocation of inorganic cations
  7.2.1 Linked to oxidoreductase reactions
    7.2.1.3
      R09739 Ascorbate + Fe3+  Monodehydroascorbate + Fe2+
    7.2.1.4
      R04347 5-Methyl-5,6,7,8-tetrahydromethanopterin + Coenzyme M + 2 Sodium cation(side 1)  5,6,7,8-Tetrahydromethanopterin + 2-(Methylthio)ethanesulfonate + 2 Sodium cation(side 2)
      R12291 5-Methyl-H4SPT + Coenzyme M + 2 Sodium cation(side 1)  Tetrahydrosarcinapterin + 2-(Methylthio)ethanesulfonate + 2 Sodium cation(side 2)
  7.2.4 Linked to decarboxylation
    7.2.4.1
      R09509 Carboxybiotinyl-[protein] + H+  Biotinyl-[protein] + CO2
    7.2.4.2
      R12212 Oxaloacetate + 2 Sodium cation  Pyruvate + CO2 + 2 Sodium cation
    7.2.4.5
      R03028 Glutaconyl-1-CoA  Crotonoyl-CoA + CO2
7.3 Catalysing the translocation of inorganic anions and their chelates
  7.3.2 Linked to the hydrolysis of a nucleoside triphosphate
    7.3.2.6
      R10531 ATP + H2O + Tungstate  ADP + Orthophosphate + Tungstate

This hierarchy is Enzymatic Reactions.
KEGG BRITE hierarchy br08201
